MNXR154911: reaction in the MetaNetX namespace

Reaction: 41 Beta hydroxy dodecanoic acid + 15 Decanoic acid + 48 Dodecanoic acid + 17 Heptadecanoic acid + 16 Heptadecenoic acid + 281 Hexadecanoic acid + 192 Hexadecenoic acid + 8 Octadecanoic acid + 375 Octadecenoic acid + 3 Pentadecanoic acid + 3 Tetradecanoic acid + 1000 1,2-dihexadecanoyl-sn-glycerol = 1000 Triacylglycerol + 1000 CoA
Not balanced or not checked.
Compounds:
- Beta hydroxy dodecanoic acid (MNXM1092603; biggM:bhdodec)
- Decanoic acid (MNXM1092834; biggM:decacid)
- Dodecanoic acid (MNXM1092907; biggM:dodecacid)
- Heptadecanoic acid (MNXM1093151; biggM:hepadecacid)
- Heptadecenoic acid (MNXM1093154; biggM:hepedecacid)
- Hexadecanoic acid (MNXM1093159; biggM:hexadecacid)
- Hexadecenoic acid (MNXM1093163; biggM:hexedecacid)
- Octadecanoic acid (MNXM1093478; biggM:octadecacid)
- Octadecenoic acid (MNXM1093483; biggM:octedecacid)
- Pentadecanoic acid (MNXM1093931; biggM:pendecacid)
- Tetradecanoic acid (MNXM1094280; biggM:tetdecacid)
- 1,2-dihexadecanoyl-sn-glycerol (MNXM3132; chebi:82929), C35H68O5, charge 0, SMILES CCCCCCCCCCCCCCCC(=O)OC[C@H](CO)OC(=O)CCCCCCCCCCCCCCC
- Triacylglycerol (MNXM1094282; biggM:tg160)
- CoA (MNXM727276; chebi:57287), C21H32N7O16P3S, charge -4, SMILES CC(C)(COP(=O)([O-])OP(=O)([O-])OC[C@H]1O[C@@H](N2C=NC3=C2N=CN=C3N)[C@H](O)[C@@H]1OP(=O)([O-])[O-])[C@@H](O)C(=O)NCCC(=O)NCCS

The same reaction in each source database:
- BiGG BIWLIP: 1,2-Diacyl-sn-glycerol (dihexadecanoyl, n-C16:0) + 0.015 Decanoic acid + 0.048 Dodecanoic acid + 0.003 Tetradecanoic acid + 0.003 Pentadecanoic acid + 0.281 Hexadecanoic acid + 0.192 Hexadecenoic acid + 0.017 Heptadecanoic acid + 0.016 Heptadecenoic acid + 0.008 Octadecanoic acid + 0.375 Octadecenoic acid + 0.041 Beta hydroxy dodecanoic acid = Coenzyme A + Triacylglycerol
